Ndufb3 (MGI:MGI:1913745)
GO-CAM causal activity model. Organism: Mus musculus.

Annotated activities:
- Ndufb3 has no recorded molecular function [no data found: GO_REF:0000015]
Other statements:
- Ndufb3 (located in mitochondrial inner membrane) [high throughput direct assay: PMID 12865426]
- Ndufb3 (located in mitochondrion (part of brain)) [high throughput direct assay: PMID 14651853]
- Ndufb3 (located in mitochondrion (part of heart)) [high throughput direct assay: PMID 14651853]
- Ndufb3 (located in mitochondrion (part of liver)) [high throughput direct assay: PMID 14651853]
- Ndufb3 (located in mitochondrion (part of metanephros)) [high throughput direct assay: PMID 14651853]
- Ndufb3 (located in mitochondrion) [high throughput direct assay: PMID 18614015]